MNXR185396: reaction in the MetaNetX namespace

Reaction: ergosta-5,7,22,24(28)-tetraen-3beta-ol (MNXM1109) + Flavin (MNXM729101) + 2 H2O (WATER) = 5-dehydroepisterol (MNXM1370323) + Reduced flavin (MNXM728242) + O2 (MNXM735438)
Not balanced or not checked.
Compounds:
- ergosta-5,7,22,24(28)-tetraen-3beta-ol (MNXM1109; chebi:18249), C28H42O, charge 0, SMILES C=C(/C=C/[C@@H](C)[C@H]1CC[C@H]2C3=CC=C4C[C@@H](O)CC[C@]4(C)[C@H]3CC[C@]12C)C(C)C
- Flavin (MNXM729101; seedM:cpd11630), C12H9N4O2*, charge 0, SMILES [*]N1C2=CC(C)=C(C)C=C2N=C2C(=O)NC(=O)N=C21
- H2O (WATER; mnx:WATER), H2O, charge 0, SMILES [H]O[H]
- 5-dehydroepisterol (MNXM1370323; chebi:52972), C28H44O, charge 0, SMILES C=C(CC[C@@H](C)[C@H]1CC[C@H]2C3=CC=C4C[C@@H](O)CC[C@]4(C)[C@H]3CC[C@]12C)C(C)C
- Reduced flavin (MNXM728242; seedM:cpd21035), C12H11N4O2*, charge 0, SMILES [*]N1C2=CC(C)=C(C)C=C2NC2C(=O)NC(=O)N=C21
- O2 (MNXM735438; chebi:15379), O2, charge 0, SMILES O=O

The same reaction in each source database:
- ModelSEED rxn43828: O2 + 5-Dehydroepisterol + Reduced flavin = 2 H2O + H+ + 5,7,22,24(28)-Ergostatetraenol + Flavin
